Regulon: CodY regulon
Species: Geobacillus kaustophilus HTA426
Database: RegPrecise 3
Biological process: Amino acid metabolism
Effector: Guanosine triphosphate; Branched-chain amino acids
Regulator family: CodY
Regulator locus tag: GK1215
Regulog: CodY - Bacillales
Regulator type: Transcription factor
Size: 34 genes in 16 operons
Method: comparative genomics reconstruction; positions are relative to the first gene's start codon

Regulated operons:
Operon acsA
  Sites: AAATTTCAAAAAAGT at -102 (score 4.4); AATATTTTAAAAATT at -77 (score 4.9)
  acsA (GK2806): Acetyl-coenzyme A synthetase (EC 6.2.1.1)
Operon putP
  Site: AATTTACAGAATATT at -158 (score 4.8)
  putP (GK3452): Proline/sodium symporter (TC 2.A.21.2.1)
Operon glnH-glnP-glnQ
  Site: AATATTCTGTAAATT at -264 (score 4.8)
  glnH (GK3453): Glutamine ABC transporter, periplasmic glutamine-binding protein (TC 3.A.1.3.2)
  glnP (GK3454): Glutamine transport system permease protein GlnP (TC 3.A.1.3.2)
  glnQ (GK3455): Glutamine transport ATP-binding protein GlnQ (TC 3.A.1.3.2)
Operon azlC-azlD
  Site: AATTTTTAGACAATA at -51 (score 4.7)
  azlC (GK0673): Branched-chain amino acid permease (azaleucine resistance)
  azlD (GK0674): Branched-chain amino acid transport protein
Operon liuR-GK1491-GK1492-yuxK
  Site: AAAATTCAGAATATT at -36 (score 4.7)
  liuR (GK1490): Predicted transcriptional regulator LiuR of leucine degradation pathway, MerR family
  GK1491: Long-chain-fatty-acid--CoA ligase (EC 6.2.1.3)
  GK1492: Acyl-CoA dehydrogenase (EC 1.3.99.3)
  yuxK (GK1495): Possible thiol-disulphide dehydrogenase
Operon spo0A
  Site: TATTTTTTGAAAAAT at -96 (score 4.7)
  spo0A (GK2387): Stage 0 sporulation two-component response regulator (Spo0A)
Operon spoVG
  Site: AATTTATAAAAAATT at -96 (score 4.6)
  spoVG (GK0042): Stage V sporulation protein G required for spore cortex synthesis
Operon ycjH-yjcG-yjcF
  Site: AATTTTTTTAAATTT at -172 (score 4.5)
  ycjH (GK0865): Putative acetyl esterase YjcH (EC 3.1.1.-)
  yjcG (GK0864): RNA ligase/cyclic nucleotide phosphodiesterase
  yjcF (GK0863): GNAT family acetyltransferase YjcF
Operon serA
  Site: AATTATCAGAAATTT at -86 (score 4.8)
  serA (GK2247): D-3-phosphoglycerate dehydrogenase (EC 1.1.1.95)
Operon acuA-acuB-acuC
  Sites: AATTTTTAAAATATT at -112 (score 4.9); ACTTTTTTGAAATTT at -87 (score 4.4)
  acuA (GK2807): Acetyltransferase AcuA, acetyl-CoA synthetase inhibitor
  acuB (GK2808): Component of the acetoin degradation regulation pathway
  acuC (GK2809): NAD-independent protein deacetylase AcuC
Operon citZ-icd-mdh
  Site: AAAAGTCTGATAATT at -201 (score 4.3)
  citZ (GK2736): Citrate synthase (si) (EC 2.3.3.1)
  icd (GK2735): Isocitrate dehydrogenase [NADP] (EC 1.1.1.42)
  mdh (GK2734): Malate dehydrogenase (EC 1.1.1.37)
Operon ywcB-ywcA
  Site: ATTTTTCAGATAAAT at -130 (score 4.5)
  ywcB (GK0929): Hypothetical Membrane Spanning Protein
  ywcA (GK0928): SSS family solute:sodium (Na+) symporter
Operon yclF
  Sites: TTTTTTCTTAATATT at -118 (score 4.4); ATTTTTTTGACAATA at -68 (score 4.4)
  yclF (GK2020): POT family proton (H+)-dependent oligopeptide transporter
Operon metI-metC
  Site: AAATTTAAAAAAATT at -341 (score 4.5)
  metI (GK0866): Cystathionine gamma-synthase (EC 2.5.1.48)
  metC (GK0867): Cystathionine beta-lyase (EC 4.4.1.8)
Operon hutU-hutI-GK1369
  Site: AAAATTCAAAAAAAT at -102 (score 4.3)
  hutU (GK1367): Urocanate hydratase (EC 4.2.1.49)
  hutI (GK1368): Imidazolonepropionase (EC 3.5.2.7)
  GK1369: Predicted histidine uptake transporter
Operon yuiA-yuiB-yuiC
  Site: TTTTTACAGAAAATT at -54 (score 4.4)
  yuiA (GK2951): Conserved hypothetical protein
  yuiB (GK2950): Hypothetical membrane protein
  yuiC (GK2949): Cell wall-binding protein
